PYGM (phosphorylase, glycogen, muscle)
Signalling relations curated in SPIKE. Organism: Homo sapiens.

- Interacts with: PACSIN3 (Y2H) [PMID 17145710, 17353931]; MAP3K3 (Y2H) [PMID 14743216, 17145710]; DEGS1 (Y2H) [PMID 17145710, 17353931]